Curated chemical-gene interactions, Comparative Toxicogenomics Database
Organism: Mus musculus

Interactions in context:
- the compound inhibits the reaction [Lipopolysaccharides results in increased degradation of IKBKB protein] (PMID 17541474)
- the compound inhibits the reaction [Lipopolysaccharides affects the localization of and affects the activity of NFKBIA protein] (PMID 17541474)
- the compound inhibits the reaction [Lipopolysaccharides promotes the reaction [NOS2 protein results in increased chemical synthesis of and results in increased abundance of Nitric Oxide]] (PMID 17541474)
- the compound inhibits the reaction [Lipopolysaccharides results in increased expression of and results in increased activity of NOS2 protein] (PMID 17541474)
- the compound inhibits the reaction [Lipopolysaccharides results in increased expression of PTGS2 protein] (PMID 17541474)
- the compound inhibits the reaction [Ceruletide results in increased expression of RELA protein] (PMID 22982818)
- the compound inhibits the reaction [Lipopolysaccharides affects the localization of and affects the activity of RELA protein] (PMID 17541474)

Effects on cell and tissue processes:
- the compound inhibits the reaction [Ceruletide results in increased positive regulation of NIK/NF-kappaB signaling], in Pancreas (PMID 22982818)
- the compound inhibits the reaction [Lipopolysaccharides results in increased positive regulation of nitric oxide biosynthetic process], in Macrophages, Cell Line, Transformed (PMID 17541474)
- the compound inhibits the reaction [Lipopolysaccharides results in increased positive regulation of nitric-oxide synthase biosynthetic process], in Macrophages, Cell Line, Transformed (PMID 17541474)

Compound: ent-1,3,6,11-tetrahydroxykaur-16-ene-15-one 3,11-diacetate (MeSH C530049)
